# transmembrane protease serine 11G
KEGG ortholog K18769
Symbol: TMPRSS11G
EC: 3.4.21.-

Functional classification
KEGG Orthology (KO) > Brite Hierarchies > Protein families: metabolism > Peptidases and inhibitors
Peptidases and inhibitors > Serine peptidases > Family S1: chymotrypsin family

Genes in model organisms
Mus musculus (house mouse): Tmprss11g
Rattus norvegicus (rat): Tmprss11g

References
Sales KU et al. Expression and genetic loss of function analysis of the HAT/DESC cluster proteases TMPRSS11A and HAT. PLoS One 6:e23261 (2011) doi:10.1371/journal.pone.0023261
